KIFC3
Organism: Homo sapiens
Identifier: Q9BVG8
Protein name: Kinesin-like protein KIFC3

Regulation collected from pathway and interaction resources:
- Binding partners, no direction known: ABI2 [HuRI, IntAct; PMID 25416956, 29892012]; AIRIM [HuRI, IntAct; PMID 21516116, 25416956]; BYSL [HuRI, IntAct; PMID 30886144, 32296183]; CEP170P1 [HINT, IntAct; PMID 33961781, 25416956]; COG7 [HINT, HuRI, IntAct; PMID 26871637, 32296183]; KRT6A [HINT, HuRI; PMID 25910212]; MTUS2 [HuRI, IntAct; PMID 30886144, 32296183]; PSMB1 [HuRI, IntAct; PMID 25416956, 31515488]; RAD51D [HINT, HuRI, IntAct; PMID 25910212, 25416956, 31515488]; STX11 [HuRI, IntAct; PMID 30886144, 32296183]; TLE5 [HuRI, InnateDB; PMID 25416956]; ZGPAT [HINT, HuRI, IntAct; PMID 26871637, 21516116, 25416956, 32296183]; ZNF572 [HuRI, IntAct; PMID 32296183]

Intercellular roles and location: intracellular